MNXR155106: CDP-diacylglycerol synthase(16:1(9Z)/16:0)

Reaction: CDP-1,2-diacyl-sn-glycerol(16:1(9Z)/16:0) + diphosphate = 1-9-Hexadecenoyl-2-Hexadecanoyl-sn-glycerol-3-phosphate + CTP
Not balanced or not checked.

The same reaction in each source database:
- BiGG CDPDAGS_HDE_PALM_c (CDP-diacylglycerol synthase(16:1(9Z)/16:0)): Diphosphate + CDP-1,2-diacyl-sn-glycerol(16:1(9Z)/16:0) = CTP C9H12N3O14P3 + H+ + 1-9-Hexadecenoyl-2-Hexadecanoyl-sn-glycerol-3-phosphate
- BiGG CDPDAGS_HDE_PALM_h (CDP-diacylglycerol synthase (16:1(9Z)/16:0) chloroplast): Diphosphate + CDP-1,2-diacyl-sn-glycerol(16:1(9Z)/16:0) = CTP C9H12N3O14P3 + H+ + 1-9-Hexadecenoyl-2-Hexadecanoyl-sn-glycerol-3-phosphate
